MNXR185802: 2-methylbutanoate polyketide synthase

Reaction: S-adenosyl-L-homocysteine + 2 CO2 + O-[S-2-methylbutenoylpantetheine-4'-phosphoryl]serine residue + 2 NADP(+) + 2 CoA + H2O = 2 malonyl-CoA + S-adenosyl-L-methionine + 2 NADPH + ACP
Not balanced or not checked.
Compounds:
- S-adenosyl-L-homocysteine (MNXM1102167; chebi:57856), C14H20N6O5S, charge 0, SMILES NC1=NC=NC2=C1N=CN2[C@@H]1O[C@H](CSCC[C@H]([NH3+])C(=O)[O-])[C@@H](O)[C@H]1O
- CO2 (MNXM13; chebi:16526), CO2, charge 0, SMILES O=C=O
- O-[S-2-methylbutenoylpantetheine-4'-phosphoryl]serine residue (MNXM146210; chebi:82764), C19H33N3O9PS*2, charge -1, SMILES [*]N[C@@H](COP(=O)([O-])OCC(C)(C)[C@@H](O)C(=O)NCCC(=O)NCCSC(=O)[C@@H](C)CC)C([*])=O
- NADP(+) (MNXM5; chebi:58349), C21H25N7O17P3, charge -3, SMILES NC(=O)C1=CC=C[N+]([C@@H]2O[C@H](COP(=O)([O-])OP(=O)([O-])OC[C@H]3O[C@@H](N4C=NC5=C4N=CN=C5N)[C@H](OP(=O)([O-])[O-])[C@@H]3O)[C@@H](O)[C@H]2O)=C1
- CoA (MNXM727276; chebi:57287), C21H32N7O16P3S, charge -4, SMILES CC(C)(COP(=O)([O-])OP(=O)([O-])OC[C@H]1O[C@@H](N2C=NC3=C2N=CN=C3N)[C@H](O)[C@@H]1OP(=O)([O-])[O-])[C@@H](O)C(=O)NCCC(=O)NCCS
- H2O (WATER; mnx:WATER), H2O, charge 0, SMILES [H]O[H]
- malonyl-CoA (MNXM1106093; chebi:57384), C24H33N7O19P3S, charge -5, SMILES CC(C)(COP(=O)([O-])OP(=O)([O-])OC[C@H]1O[C@@H](N2C=NC3=C2N=CN=C3N)[C@H](O)[C@@H]1OP(=O)([O-])[O-])[C@@H](O)C(=O)NCCC(=O)NCCSC(=O)CC(=O)[O-]
- S-adenosyl-L-methionine (MNXM1363767; chebi:59789), C15H23N6O5S, charge 1, SMILES C[S+](CC[C@H]([NH3+])C(=O)[O-])C[C@H]1O[C@@H](N2C=NC3=C2N=CN=C3N)[C@H](O)[C@@H]1O
- NADPH (MNXM738702; chebi:57783), C21H26N7O17P3, charge -4, SMILES NC(=O)C1=CN([C@@H]2O[C@H](COP(=O)([O-])OP(=O)([O-])OC[C@H]3O[C@@H](N4C=NC5=C4N=CN=C5N)[C@H](OP(=O)([O-])[O-])[C@@H]3O)[C@@H](O)[C@H]2O)C=CC1
- ACP (MNXM740696; seedM:cpd11493)
EC numbers: 2.3.1.244 (2-methylbutanoate polyketide synthase)

The same reaction in each source database:
- ModelSEED rxn44577: 2 NADPH + S-Adenosyl-L-methionine + 3 H+ + 2 Malonyl-CoA + ACP = H2O + 2 NADP + 2 CoA + 2 CO2 + S-Adenosyl-homocysteine + 2-methylbutanoyl-LovF
